MNXR192952: reaction in the MetaNetX namespace

Reaction: patellamide C precursor peptide containing thiazole residues (MNXM1132218) = Patellamide C (MNXM68941)
Mass and charge balanced.
Compounds:
- patellamide C precursor peptide containing thiazole residues (MNXM1132218; metacycM:CPD-22794), C37H46N8O6S2, charge 0, SMILES CC[C@H](C)[C@@H]1NC(=O)C2=CSC(=N2)[C@H](C)NC(=O)[C@H]2N=C(O[C@@H]2C)[C@H](C(C)C)NC(=O)C2=CSC(=N2)[C@H](CC2=CC=CC=C2)NC(=O)[C@H]2N=C1O[C@@H]2C
- Patellamide C (MNXM68941; chebi:80064), C37H46N8O6S2, charge 0, SMILES CC[C@H](C)[C@@H]1NC(=O)C2=CSC(=N2)[C@@H](C)NC(=O)[C@H]2N=C(O[C@@H]2C)[C@H](C(C)C)NC(=O)C2=CSC(=N2)[C@@H](CC2=CC=CC=C2)NC(=O)[C@H]2N=C1O[C@@H]2C

The same reaction in each source database:
- MetaCyc RXN-21199: patellamide C precursor peptide containing thiazole residues => patellamide C
